RPLP0: innate immunity interactions
Curated in InnateDB. Organism: Homo sapiens.

- Complex of 10 interactors (physical association). anti tag coimmunoprecipitation, epithelial cell, cervical cancer cell line, PMID 18671972
- RPLP0 interacts with STAU1 (physical association). tandem affinity purification, epithelial cell, embryonic kidney cell line, PMID 16049941; affinity chromatography technology, PMID 15303970; affinity chromatography technology, PMID 23125841
- YWHAE interacts with RPLP0 (physical association). anti tag coimmunoprecipitation, epithelial cell, embryonic kidney cell line, PMID 20462248; affinity chromatography technology, PMID 20462248